EC 3.5.3.1: arginase

Reaction catalysed:
- L-arginine + H2O = urea + L-ornithine
Other names: arginine amidinase; canavanase
Comments:
- Also hydrolyzes alpha-N-substituted L-arginines and canavanine.
Class: Hydrolases (EC 3.-.-.-) > Acting on carbon-nitrogen bonds, other than peptide bonds (EC 3.5.-.-) > In linear amidines (EC 3.5.3.-)
Rhea reactions: L-arginine + H2O = urea + L-ornithine (RHEA:20569)
Cofactors recorded on its proteins: Mn(2+) (54)
Pathways recorded on its proteins:
- Nitrogen metabolism; urea cycle; L-ornithine and urea from L-arginine (51)
- Amine and polyamine biosynthesis; putrescine biosynthesis via agmatine pathway; putrescine from agmatine (6)
- Nitrogen metabolism (1)
- Secondary metabolite biosynthesis (1)

Swiss-Prot proteins (55 in 42 organisms):
- Aedes aegypti (Yellowfever mosquito) (Culex aegypti): Arg (Q17HI3)
- Agrobacterium fabrum (strain C58 / ATCC 33970) (Agrobacterium tumefaciens (strain C58)): arcA (P14012)
- Aquarana catesbeiana (American bullfrog) (Rana catesbeiana): P49900
- Arabidopsis thaliana (Mouse-ear cress): ARGAH1 (P46637), ARGAH2 (Q9ZPF5)
- Aspergillus nidulans (strain FGSC A4 / ATCC 38163 / CBS 112.46 / NRRL 194 / M139) (Emericella nidulans): agaA (Q12611)
- Bacillus caldovelox: rocF (P53608)
- Bacillus subtilis (strain 168): rocF (P39138)
- Bos taurus (Bovine): ARG1 (Q2KJ64), ARG2 (Q58DL1)
- Brevibacillus brevis (Bacillus brevis): rocF (Q7M0Z3)
- Brucella abortus biovar 1 (strain 9-941): arcB (P0A2Y1)
- Brucella melitensis biotype 1 (strain ATCC 23456 / CCUG 17765 / NCTC 10094 / 16M): arcB (P0A2X9)
- Brucella suis biovar 1 (strain 1330): arcB (P0A2Y0)
- Coccidioides immitis (strain RS) (Valley fever fungus): ARG (Q1E180)
- Coccidioides posadasii (strain C735) (Valley fever fungus): ARG (P40906)
- Drosophila melanogaster (Fruit fly): Arg (O76895)
- Entamoeba histolytica (strain ATCC 30459 / HM-1:IMSS / ABRM): ARG (C4LSS0)
- Eremothecium gossypii (strain ATCC 10895 / CBS 109.51 / FGSC 9923 / NRRL Y-1056) (Yeast) (Ashbya gossypii): CAR1 (Q74ZW4)
- Glaciozyma antarctica (strain PI12) (Antarctic psychrophilic yeast) (Leucosporidium antarcticum): A0A2R2JFW7
- Glycine max (Soybean) (Glycine hispida): AG1 (O49046)
- Homo sapiens (Human): ARG1 (P05089), ARG2 (P78540), AGMAT (Q9BSE5)
- Kluyveromyces lactis (strain ATCC 8585 / CBS 2359 / DSM 70799 / NBRC 1267 / NRRL Y-1140 / WM37) (Yeast) (Candida sphaerica): CAR1 (Q6CLS8)
- Medicago truncatula (Barrel medic) (Medicago tribuloides): ARGAH (G7JFU5)
- Mus musculus (Mouse): Arg1 (Q61176), Arg2 (O08691), Agmat (A2AS89)
- Neurospora crassa (strain ATCC 24698 / 74-OR23-1A / CBS 708.71 / DSM 1257 / FGSC 987): aga-1 (P33280)
- Oryctolagus cuniculus (Rabbit): ARG1 (Q95KM0), ARG2 (Q4VK78)
- Oryza sativa subsp. indica (Rice): B0616E02-H0507E05.7 (B8AU84)
- Oryza sativa subsp. japonica (Rice): ARG1 (Q7X7N2)
- Penicillium shearii (Eupenicillium shearii): kpbG (P9WED6)
- Plasmodium berghei (strain Anka): ARG (A0A509AF89)
- Plasmodium falciparum (isolate 3D7): ARG (Q8I384)
- Rattus norvegicus (Rat): Arg1 (P07824), Arg2 (O08701), Agmat (Q0D2L3)
- Saccharomyces cerevisiae (strain ATCC 204508 / S288c) (Baker's yeast): CAR1 (P00812)
- Schistosoma mansoni (Blood fluke): Q6WVP6
- Schizosaccharomyces pombe (strain 972 / ATCC 24843) (Fission yeast): car1 (P37818), aru1 (Q10066)
- Staphylococcus aureus (strain COL): arg (P60086)
- Staphylococcus aureus (strain MRSA252): arg (Q6GER3)
- Staphylococcus aureus (strain MSSA476): arg (Q6G7E9)
- Staphylococcus aureus (strain MW2): arg (Q8NVE3)
- Staphylococcus aureus (strain Mu50 / ATCC 700699): arg (P60087)
- Staphylococcus aureus (strain N315): arg (P60088)
- Sus scrofa (Pig): ARG1 (Q95JC8)
- Xenopus laevis (African clawed frog): arg1 (P30759), arg2-a (Q91553), arg2-b (Q91554), arg2-c (Q91555)
